Diagram of the astaxanthin biosynthetic pathway in X
Increase in the astaxanthin synthase gene (crtS) dose by in vivo DNA fragment assembly in Xanthophyllomyces dendrorhous. Gabriela Contreras, et al. BMC Biotechnol. 2013;13:84-84. PMC3852557, F1

Diagram of the astaxanthin biosynthetic pathway in X. dendrorhous. The astaxanthin biosynthesis pathway in X. dendrorhous proposed by [] and []. Metabolite abbreviations: IPP (isopentenyl pyrophosphate), DMAPP (dimethylallyl pyrophosphate), GPP (geranyl pyrophosphate), FPP (farnesyl pyrophosphate), GGPP (geranylgeranyl pyrophosphate) and HDCO (3-hydroxy-3′,4′-didehydro-β,ψ-carotene-4-one). The names of the genes controlling each step are written in red: idi (IPP-isomerase), crtE (geranylgeranyl pyrophosphate synthase), crtYB (PBS, phytoene-β-carotene synthase), crtI (PDS, phytoene desaturase), crtS (astaxanthin synthase) and crtR (cytochrome P450 reductase).
